Mutual interaction between gut microbiota and protein/amino acid metabolism for host mucosal immunity and health
Mutual interaction between gut microbiota and protein/amino acid metabolism for host mucosal immunity and health. Liuting Wu, et al. Anim Nutr. 2021 Mar;7(1):11-16. PMC8110859, F2

Immunomodulatory effect of protein/amino acid metabolites on the colon. Tryptophan promotes the expression of the tight junction protein to achieve the intestinal barrier function. Aryl hydrocarbon receptor (AHR), which is a crucial ligand-dependent transcription regulator in the cytoplasm, can bind to tryptophan and its downstream metabolites. The resulting complex is transported to the nucleus, where the AHR is activated. This regulates the proliferation and differentiation of intestinal inflammatory cells and the transcription and expression of inflammatory-related factors (such as interleukin-22, IL-22). Short-chained fatty acids regulate protective immunity and tissue inflammation by controlling intestinal epithelial cells (IEC), promoting the development of regulatory T cells (Treg), enhancing the secretion of mucus by goblet cells, and promoting IL-18 in T cells. Short-chain fatty acid receptor 2 and 3 (FFA2 and FFA3) are essential regulators of intestinal inflammation and epithelial barrier function. Short-chain fatty acid receptor 2 regulates the Treg development. Short-chain fatty acid receptor 2 on dendritic cells can also promote the production of intestinal IgA. Different from FFA2, FFA3 (which is expressed in the intestinal nonimmune cell population) enhances the expression of transforming growth factor-α, IL-6, and other cytokines and chemokines mainly through mitogen-activated protein (MAPK)/extracellular signal-regulated kinases pathway; short-chained fatty acids can promote IEC to produce antimicrobial peptides (AMP) through FFA2. Some amino acids significantly stimulate the expression of β-defensin in epithelial cells by blocking nuclear factor kappa-B (NF-κB) and MAPK inflammatory signaling pathways and activating the mammalian target of rapamycin signaling pathway.

Possible Homo sapiens genes, matched automatically to the figure's text: AHR, APRT, MFAP1, CD79A, FFAR2, NFKB1, IL22, IL18, MAPK1, MAPK3, MAPK11, MAPK12, MAPK13, MAPK14, MAPK8, MAPK9, MAPK10
